A compound

Reactions
3'-Phosphoadenylyl sulfate + [Heparan sulfate]-glucosamine <=> Adenosine 3',5'-bisphosphate + this compound (R05798, EC 2.8.2.23, 2.8.2.29)

The compound described above: [Heparan sulfate]-glucosamine 3-sulfate
KEGG compound C11553
